Pathway: 7,8-dihydroneopterin triphosphate biosynthesis
Organism: Mycolicibacterium vanbaalenii (strain DSM 7251 / JCM 13017 / BCRC 16820 / KCTC 9966 / NRRL B-24157 / PYR-1) (Mycobacterium vanbaalenii)

Class: Cofactor biosynthesis

Sub-pathway: 7,8-dihydroneopterin triphosphate from GTP
Step 1 of 1: GTP cyclohydrolase 1, gene folE (Mvan_5371), UniProt A1TG42, EC 3.5.4.16
  GTP + H2O = 7,8-dihydroneopterin 3'-triphosphate + formate + H(+) [RHEA:17473]
  Evidence for the pathway: by sequence model
